Drug: Fominoben (INN)
KEGG drug D07988

Properties:
  Formula: C21H24ClN3O3
  Exact mass: 401.1506
  Mol weight: 401.88

Efficacy:
  Antitussive

Comment:
  Chemical structure group: DG02010

Cross-references:
  CAS: 18053-31-1
  PubChem: 96024682
  LigandBox: D07988
  NIKKAJI: J10.956H
